Reaction: H+ + NADPH + 4-Chlorobenzaldehyde <-> NADP+ + p-Chlorobenzyl alcohol (SABIO-RK)
MetaNetX Reaction: MNXR130045

Homo sapiens: glucuronate reductase (EC 1.1.1.19). Source: Polyol-pathway enzymes of human brain. Partial purification and properties of aldose reductase and hexonate dehydrogenase (PMID 6773519).
  4-Chlorobenzaldehyde + NADPH + H+ => NADP+ + p-Chlorobenzyl alcohol; tissue brain; rate law Michaelis-Menten; pH 6.2, 30 °C; Km(4-Chlorobenzaldehyde) 0.0056 M, concentration(NADPH) 0.00012 M
Homo sapiens: alcohol dehydrogenase (NADP+) (EC 1.1.1.2).
  NADPH + 4-Chlorobenzaldehyde + H+ => NADP+ + p-Chlorobenzyl alcohol; rate law Michaelis-Menten; recombinant; pH 7, 25 °C; kcat 1.7 ± 0.15 s^-1, Km(4-Chlorobenzaldehyde) 0.003066 ± 9.9e-05 M, kcat/Km(4-Chlorobenzaldehyde) 500 M^-1 s^-1, concentration(NADPH) 0.0002 M
Homo sapiens: alcohol dehydrogenase (NADP+) (EC 1.1.1.2), AKR1A1 (P14550). Source: Purification and properties of NADPH-dependent aldehyde reductase from human liver (PMID 16919).
  H+ + NADPH + 4-Chlorobenzaldehyde => p-Chlorobenzyl alcohol + NADP+; tissue liver; rate law Michaelis-Menten; pH 7, 25 °C; kcat 1.6 s^-1, Km(4-Chlorobenzaldehyde) 0.00094 M, concentration(NADPH) 0.0001 M
Homo sapiens: aldehyde reductase (EC 1.1.1.21).
  H+ + 4-Chlorobenzaldehyde + NADPH => NADP+ + p-Chlorobenzyl alcohol; rate law Sequential ordered Bi Bi; recombinant; pH 7, 25 °C; kcat 2.667 s^-1, concentration(NADPH) 0.0001 M, kcat/Km(4-Chlorobenzaldehyde) 3.833e+05 M^-1 s^-1, Km(4-Chlorobenzaldehyde) 7e-06 M
Rattus norvegicus: 3alpha-hydroxysteroid dehydrogenase (A-specific) (EC 1.1.1.213), Akr1c9 (P23457). Source: Purification and some properties of two enzymes from rat liver cytosol that catalyze carbonyl reduction of 6-tert-butyl-2, 3-epoxy-5-cyclohexene-1,4-dione, a metabolite of 3-tert-butyl-4-hydroxyanisole (PMID 9882448).
  4-Chlorobenzaldehyde + H+ + NADPH => NADP+ + p-Chlorobenzyl alcohol; tissue liver; rate law Michaelis-Menten; pH 6, 30 °C; concentration(NADPH) 0.00016 M, Vmax 0.0001667 katal g^-1, concentration(4-Chlorobenzaldehyde) 0.001 M, Km(4-Chlorobenzaldehyde) 0.00754 M
Rattus norvegicus: 3(or 17)beta-hydroxysteroid dehydrogenase (EC 1.1.1.51), Akr1c12 (Q2MHD9). Source: Molecular cloning of a novel type of rat cytoplasmic 17beta-hydroxysteroid dehydrogenase distinct from the type 5 isozyme (PMID 16788056).
  4-Chlorobenzaldehyde + H+ + NADPH => p-Chlorobenzyl alcohol + NADP+; tissue liver; rate law Michaelis-Menten; recombinant; pH 6, 25 °C; Vmax 1e-05 katal g^-1, concentration(NADPH) 0.0001 M, concentration(4-Chlorobenzaldehyde) 0 to 0.001 M, Km(4-Chlorobenzaldehyde) 0.00011 M
  H+ + 4-Chlorobenzaldehyde + NADPH => NADP+ + p-Chlorobenzyl alcohol; tissue liver; inhibited by NAD+; concentration(NADPH) 0.0001 M, IC50(NAD+) 9e-05 M, concentration(4-Chlorobenzaldehyde) 0.001 M
  NADPH + 4-Chlorobenzaldehyde + H+ => p-Chlorobenzyl alcohol + NADP+; tissue liver; rate law Michaelis-Menten; recombinant; pH 7.4, 25 °C; Vmax 1e-05 katal g^-1, Km(4-Chlorobenzaldehyde) 0.00012 M, concentration(4-Chlorobenzaldehyde) 0 to 0.001 M, concentration(NADPH) 0.0001 M
Rattus norvegicus: 3(or 17)beta-hydroxysteroid dehydrogenase (EC 1.1.1.51), Akr1c12 (Q2MHD9). Source: Purification and some properties of two enzymes from rat liver cytosol that catalyze carbonyl reduction of 6-tert-butyl-2, 3-epoxy-5-cyclohexene-1,4-dione, a metabolite of 3-tert-butyl-4-hydroxyanisole (PMID 9882448).
  H+ + 4-Chlorobenzaldehyde + NADPH => NADP+ + p-Chlorobenzyl alcohol; tissue liver; rate law Michaelis-Menten; pH 6, 30 °C; Vmax 1.583e-05 katal g^-1, concentration(NADPH) 0.00016 M, concentration(4-Chlorobenzaldehyde) 0.001 M, Km(4-Chlorobenzaldehyde) 0.000107 M
Rattus norvegicus: estradiol 17beta-dehydrogenase (EC 1.1.1.62), Akr1c1 (Q3MHS3). Source: Molecular cloning of a novel type of rat cytoplasmic 17beta-hydroxysteroid dehydrogenase distinct from the type 5 isozyme (PMID 16788056).
  NADPH + 4-Chlorobenzaldehyde + H+ => p-Chlorobenzyl alcohol + NADP+; tissue liver; rate law Michaelis-Menten; recombinant; pH 7.4, 25 °C; Km(4-Chlorobenzaldehyde) 0.000263 M, concentration(NADPH) 0.0001 M, kcat/Km(4-Chlorobenzaldehyde) 333.3 M^-1 s^-1, kcat 0.1083 s^-1